ARG1 (SGD:S000005419)
Organism: Saccharomyces cerevisiae S288C
Type: Gene Ontology causal activity model

Annotated activities:
- ARG1 has argininosuccinate synthase activity [PMID 2897249]
- ARG1 acts in L-arginine biosynthetic process [PMID 2897249]
Other statements:
- ARG1 (located in cytosol) [PMID 205532]